Organism: Homo sapiens
Category: Signaling

Compounds and other labels in the diagram:
Ammonium; Carbon dioxide; Hydrogen Ion;  N2-succinyl-L-arginine; N2-Succinyl-L-ornithine; Water

Pathway: Wnt (PW000842)